ADIPOQ
Organism: Homo sapiens
Protein name: Adiponectin

Receptors in cell-cell communication lists:
- ADIPOR1 (Adiponectin receptor protein 1): listed by Baccin 2019 (via LIANA), CellCall (via LIANA), CellChatDB (via LIANA), CellChatDB v2, CellTalkDB, Cellinker (via LIANA), ConnectomeDB2025, EMBRACE (via LIANA), HPMR (via LIANA), Kirouac 2010 (via LIANA), LIANA consensus, LRdb, NicheNet v1, NicheNet v2, OmniPath ligrecextra, Qiao 2014, Ramilowski 2015, connectomeDB2020, iTALK; ADIPONECTIN signalling; secreted signaling; secreted ligand; inferred from the human pair; literature supported; stimulation; PMID 21284979, 12802337, 16622416
- ADIPOR2 (Adiponectin receptor protein 2): listed by Baccin 2019 (via LIANA), CellCall (via LIANA), CellChatDB (via LIANA), CellChatDB v2, CellTalkDB, Cellinker (via LIANA), ConnectomeDB2025, EMBRACE (via LIANA), HPMR (via LIANA), LIANA consensus, LRdb, NicheNet v1, NicheNet v2, OmniPath ligrecextra, Qiao 2014, Ramilowski 2015, connectomeDB2020, iTALK; ADIPONECTIN signalling; secreted signaling; secreted ligand; inferred from the human pair; literature supported; stimulation; PMID 21284979, 12802337, 12802330, 16622416
- CNR2 (Cannabinoid receptor 2): listed by CellPhoneDB (via LIANA), CellTalkDB, LIANA consensus, NicheNet v2; PMID 32103204
- GPR42 (G protein-coupled receptor 42): listed by CellPhoneDB (via LIANA), CellTalkDB, LIANA consensus, NicheNet v2; PMID 32103204
- ADIPOR1+ADIPOR2: listed by CellPhoneDB v5, OmniPath ligrecextra; ligand-receptor
- ASGR2 (Asialoglycoprotein receptor 2): listed by CellPhoneDB (via LIANA), LIANA consensus
- CDH13 (Cadherin-13): listed by ConnectomeDB2025, NicheNet v1; inferred from the human pair; predicted; PMID 15210937
- CLEC2D (C-type lectin domain family 2 member D): listed by CellPhoneDB (via LIANA), LIANA consensus
- GPR152 (Probable G protein-coupled receptor 152): listed by CellPhoneDB (via LIANA), LIANA consensus
- PROKR2 (Prokineticin receptor 2): listed by CellPhoneDB (via LIANA), LIANA consensus
- LAIR1 (Leukocyte-associated immunoglobulin-like receptor 1): listed by ConnectomeDB2025; PMID 34403808